MNXR131937: angiotensin-converting enzyme 2

Reaction: bradykinin(1-8) + H2O = Arg-Pro-Pro-Gly-Phe-Ser-Pro + L-phenylalanine
Not balanced or not checked.
Compounds:
- bradykinin(1-8) (MNXM164406; chebi:133069), C44H62N11O10, charge 1, SMILES NC(=[NH2+])NCCC[C@H]([NH3+])C(=O)N1CCC[C@H]1C(=O)N1CCC[C@H]1C(=O)NCC(=O)N[C@@H](CC1=CC=CC=C1)C(=O)N[C@@H](CO)C(=O)N1CCC[C@H]1C(=O)N[C@@H](CC1=CC=CC=C1)C(=O)[O-]
- H2O (WATER; mnx:WATER), H2O, charge 0, SMILES [H]O[H]
- Arg-Pro-Pro-Gly-Phe-Ser-Pro (MNXM167127; sabiorkM:28683)
- L-phenylalanine (MNXM741664; chebi:58095), C9H11NO2, charge 0, SMILES [NH3+][C@@H](CC1=CC=CC=C1)C(=O)[O-]
EC numbers: 3.4.17.23 (angiotensin-converting enzyme 2)

The same reaction in each source database:
- SABIO-RK 13314: H2O + des-Arg9-bradykinin = L-Phenylalanine + Arg-Pro-Pro-Gly-Phe-Ser-Pro
